Decreased testosterone by the fetal Leydig cells, Activation by other glucocorticoid receptor agonists
Key event 654, AOP-Wiki

Level of organisation: Cellular
Component: process glucocorticoid receptor activity (GO:0004883), object glucocorticoid receptor (PR:000011406), action increased

Part of:
- Modulation of Adult Leydig Cell Function Subsequent Glucocorticoid Activation in the Fetal Testis (AOP 66, as molecular initiating event)